Essentials of TGFB signaling pathway
Targeting transforming growth factor-β signaling for enhanced cancer chemotherapy. Jitang Chen, et al. Theranostics. 2021;11(3):1345-1363. PMC7738904, F1

Essentials of TGFβ signaling pathway. TGFβ is secreted by different cells and stored in ECM as a latent form, which interacts with latency-associated peptide (LAP) and latent TGFβ-binding protein (LTBP). Following their activation, TGFβ receptors transmit signals via the SMAD-dependent canonical pathway or SMAD-independent non-canonical pathway, thereby regulating gene and protein expression and cellular function.

Candidate Homo sapiens genes, from OCR of the figure and alias matching: LAP, SMAD2, SMAD4, SMAD3
